A human signalling or metabolic network element (an asterisk marks a variant)

[Definition]
TOPBP1+RECQL4 == POLE == GINS -> ORC+CDC6+CDT1 == CDC45+MCM+GINS == POLE+TOPBP1+TICRR+MTBP+RECQL4

[Steps]
Step 1: TOPBP1+RECQL4 forms a complex with POLE (POLE+POLE2+POLE3+POLE4).
Step 2: POLE forms a complex with GINS (GINS1+GINS2+GINS3+GINS4).
Step 3: GINS activates ORC+CDC6+CDT1 (ORC1+ORC2+ORC3+ORC4+ORC5+ORC6+CDC6+CDT1).
Step 4: ORC+CDC6+CDT1 forms a complex with CDC45+MCM+GINS (CDC45+MCM2+MCM3+MCM4+MCM5+MCM6+MCM7+GINS1+GINS2+GINS3+GINS4).
Step 5: CDC45+MCM+GINS forms a complex with POLE+TOPBP1+TICRR+MTBP+RECQL4 (POLE+POLE2+POLE3+POLE4+TOPBP1+TICRR+MTBP+RECQL4).

[Genes]
  TOPBP1; DNA topoisomerase II binding protein 1 (GeneID 11073)
  RECQL4; RecQ like helicase 4 (GeneID 9401)
  POLE; DNA polymerase epsilon, catalytic subunit (GeneID 5426)
  POLE2; DNA polymerase epsilon 2, accessory subunit (GeneID 5427)
  POLE3; DNA polymerase epsilon 3, accessory subunit (GeneID 54107)
  POLE4; DNA polymerase epsilon 4, accessory subunit (GeneID 56655)
  GINS1; GINS complex subunit 1 (GeneID 9837)
  GINS2; GINS complex subunit 2 (GeneID 51659)
  GINS3; GINS complex subunit 3 (GeneID 64785)
  GINS4; GINS complex subunit 4 (GeneID 84296)
  ORC1; origin recognition complex subunit 1 (GeneID 4998)
  ORC2; origin recognition complex subunit 2 (GeneID 4999)
  ORC3; origin recognition complex subunit 3 (GeneID 23595)
  ORC4; origin recognition complex subunit 4 (GeneID 5000)
  ORC5; origin recognition complex subunit 5 (GeneID 5001)
  ORC6; origin recognition complex subunit 6 (GeneID 23594)
  CDC6; cell division cycle 6 (GeneID 990)
  CDT1; chromatin licensing and DNA replication factor 1 (GeneID 81620)
  CDC45; cell division cycle 45 (GeneID 8318)
  MCM2; minichromosome maintenance complex component 2 (GeneID 4171)
  MCM3; minichromosome maintenance complex component 3 (GeneID 4172)
  MCM4; minichromosome maintenance complex component 4 (GeneID 4173)
  MCM5; minichromosome maintenance complex component 5 (GeneID 4174)
  MCM6; minichromosome maintenance complex component 6 (GeneID 4175)
  MCM7; minichromosome maintenance complex component 7 (GeneID 4176)
  TICRR; TOPBP1 interacting checkpoint and replication regulator (GeneID 90381)
  MTBP; MDM2 binding protein (GeneID 27085)

The network described above: Pre-IC formation
KEGG network element N01470, Homo sapiens
Type: Reference

[Network maps]
  DNA replication (nt06509)

[Pathways]
  Cell cycle (hsa04110)

[References]
  Tanaka S and Ogawa S. Dimerization of Firing Factors for Replication Origin Activation in Eukaryotes: A Crucial Process for Simultaneous Assembly of Bidirectional Replication Forks? Biology (Basel) 11:928 (2022) doi:10.3390/biology11060928
  Gillespie PJ and Blow JJ. DDK: The Outsourced Kinase of Chromosome Maintenance. Biology (Basel) 11:877 (2022) doi:10.3390/biology11060877
